Class: enzyme

Members:
VRK serine/threonine kinase 1: VRK1 (VRK serine/threonine kinase 1)
VRK serine/threonine kinase 2: VRK2 (VRK serine/threonine kinase 2)
VRK serine/threonine kinase 3: VRK3 (VRK serine/threonine kinase 3)

Target family: Vaccina related kinase (VRK) family